Pathway figure: AAV life cycle and DNA Damage Response (DDR) signaling
Paper: Small Genomes, Big Disruptions: Parvoviruses and the DNA Damage Response. Rhiannon R. Abrahams, et al. Viruses. 2025 Apr;17(4). PMC12031541, F3
Candidate Homo sapiens genes, from OCR of the figure and alias matching: MRE11, ATR, RAD50, H2AX, ATRIP, TOPBP1, ATM

Caption: AAV life cycle and DNA Damage Response (DDR) signaling. AAV exploits host DDR machinery during its life cycle to facilitate efficient replication, genome integration, and persistence within host cells. The AAV Rep proteins Rep68/78 induce DNA breaks and create ssDNA intermediates that activate the ATR signaling pathway. Helper viruses such as adenovirus (Ad) and herpes simplex virus (HSV) manipulate host DDR signaling to enhance AAV replication and integration. Helper viruses induce both double-stranded (left panel) and single-strand (right panel) breaks on the host. Ad promotes AAV replication through interaction with the ATR pathway, and HSV causes replication stress and interaction with ATR that can delay replication but also support genome integration. Radiation-induced DNA damage similarly activates DDR signaling, facilitating AAV genome replication and integration, though AAV must rely more on host DDR machinery in this context. Together, these interactions highlight the critical role of DDR pathways in supporting AAV replication and persistence
